Organism: Homo sapiens
Source: CPAD, pathway category

Members (7):
AURKA, BSG, CDK5, ENO1, ITGB4, KCTD20, RPSA

Category: Focal adhesion; PI3K-Akt signaling pathway